MNXR197227: reaction in the MetaNetX namespace

Reaction: beta-D-galactose (MNXM112) + aldehydo-D-arabinose (MNXM1369503) = beta-D-galactopyranosyl-(1->3)-D-arabinose (MNXM736114) + H2O (WATER)
Mass and charge balanced.

The same reaction in each source database:
- ModelSEED rxn44030: H2O + 3-O-b-D-galactopyranosyl-D-arabinose = beta D-Galactose + D-ARABINOSE
